Pathway figure: EGFR ligands and signaling pathways activation
Paper: EGF receptor in organ development, tissue homeostasis and regeneration. Claudia Tito, et al. J Biomed Sci. 2025;32(NA). PMC11837477, F2
Possible Homo sapiens genes, matched automatically to the figure's text: EGF, BTC, AREG, HBEGF, EPGN, TGFA, ADAM17, EREG, SRC, EGFR, PDK1, CBL

Caption: EGFR ligands and signaling pathways activation. A EGFR activation: Seven ligands, including EGF, HB-EGF, AREG, TGF-α, epiregulin, EREG, BTC, and EPGN bind EGFR, promoting its dimerization and autophosphorylation which activates downstream signaling pathways, such as ERK MAPK, PI3K-AKT, SRC, PLC-γ1-PKC, JNK and JAK-STAT. These proteins regulate several genes involved in the regulation of different cellular process: cell growth, survival, proliferation, differentiation, angiogenesis and migration. B, C EGFR trans-activation: G protein-coupled receptor (GPCR)-mediated process leads to EGFR signaling activation by two mechanisms: B Activation of metalloprotease group, ADAMs protein that cleave EGFR ligands and release them into the extracellular space. These ligands bind EGFR triggering the signaling cascade activation. C Activation of intracellular SRC protein tyrosine kinases involved in the phosphorylation of EGFR in its cytosolic domain, representing a ligand-independent mechanism. D, E EGFR internalization: Upon EGFR activation, it undergoes to two endocytosis mechanism due to different EGF concentration. Calcium release from ER helps EGFR internalization. D At low EGF level, EGFR is incorporated into clathrin-coated pits and is rapidly internalized to endosomes in a complex process named clathrin-mediated endocytosis (CME). Then, EGFR is recycled back to the plasma membrane, leading to signal propagation. E At high EGF level, EGFR is internalized, ubiquitinated by E3 ligase Cbl and sorted to lysosomes for protein degradation through a process named non-clathrin-mediated endocytosis (NCE)
